2-Methyl-4-chlorophenoxyacetic Acid
Homo sapiens, Comparative Toxicogenomics Database, MeSH D008456

2-Methyl-4-chlorophenoxyacetic Acid results in increased expression of protein:
- TNF (PMID 10883730)

Interactions in context:
- 2-Methyl-4-chlorophenoxyacetic Acid inhibits the reaction [CGB3 protein results in increased abundance of Testosterone] (PMID 19368227)
